Reaction catalysed:
- Hydrolysis of proteins with broad specificity. Generally favors hydrophobic residues in P1 and P1', but also accepts Lys in P1, which leads to activation of trypsinogen. Does not clot milk

Swiss-Prot proteins (15 in 15 organisms):
- Aspergillus awamori (Black koji mold): pepA (P17946)
- Aspergillus clavatus (strain ATCC 1007 / CBS 513.65 / DSM 816 / NCTC 3887 / NRRL 1 / QM 1276 / 107): pepA (A1CBR4)
- Aspergillus fischeri (strain ATCC 1020 / DSM 3700 / CBS 544.65 / FGSC A1164 / JCM 1740 / NRRL 181 / WB 181) (Neosartorya fischeri): pepA (A1DDK1)
- Aspergillus flavus (strain ATCC 200026 / FGSC A1120 / IAM 13836 / NRRL 3357 / JCM 12722 / SRRC 167): pepA (B8NLY9)
- Aspergillus fumigatus (strain ATCC MYA-4609 / CBS 101355 / FGSC A1100 / Af293) (Neosartorya fumigata): pepA (P41748)
- Aspergillus fumigatus (strain CBS 144.89 / FGSC A1163 / CEA10) (Neosartorya fumigata): pepA (B0Y1V8)
- Aspergillus nidulans (strain FGSC A4 / ATCC 38163 / CBS 112.46 / NRRL 194 / M139) (Emericella nidulans): prtB (O93885)
- Aspergillus niger: pepA (P55325)
- Aspergillus niger (strain ATCC MYA-4892 / CBS 513.88 / FGSC A1513): pepA (A2R3L3)
- Aspergillus oryzae (Yellow koji mold): pepA (P0CU33)
- Aspergillus oryzae (strain ATCC 42149 / RIB 40) (Yellow koji mold): pepA (Q06902)
- Aspergillus phoenicis (Aspergillus saitoi): pepA (Q12567)
- Aspergillus pseudoglaucus (Eurotium repens): pepA (A0A146F0J0)
- Trichophyton mentagrophytes (strain ATCC MYA-4681 / CBS 112371) (Arthroderma benhamiae): PEP1 (D4ANC3)
- Trichophyton verrucosum (strain HKI 0517): PEP1 (D4D7C5)

This is EC 3.4.23.18, aspergillopepsin I.
Other names: aspergillopepsin A; aspergillopepsin F; aspergillopeptidase A; awamorin; proctase B; Protease type XIII; proteinase B; trypsinogen kinase
Class: Hydrolases (EC 3.-.-.-) > Acting on peptide bonds (peptidases) (EC 3.4.-.-) > Aspartic endopeptidases (EC 3.4.23.-)
Comments:
- Found in a variety of Aspergillus species (imperfect fungi): A.awamori, A.foetidus, A.fumigatus, A.kawachii, A.niger, A.oryzae, A.saitoi, and A.sojae.
- Belongs to peptidase family A1.
- Formerly EC 3.4.23.6.
